C2b-C3b:*-*:C1b+C2b-C1b+C3b; C2b-C3b:*-*:C1b+C2b-C1b+C3b
KEGG reaction class RC01462 (atom-type changes at the reaction centre, the different atoms and the matched atoms)

## Substrate-product pairs
Linoleate / Crepenynate

## Reactions
Linoleate + 2 Ferrocytochrome b5 + Oxygen + 2 H+ <=> Crepenynate + 2 Ferricytochrome b5 + 2 H2O (R05740)

## Pathways
Linoleic acid metabolism (rn00591)

## Orthologs
acyl-lipid delta12-acetylenase [EC:1.14.19.39] (K08262)
